MNXR192319: S-adenosyl-L-methionine:N-demethylindolmycin N-methyltransferase

Reaction: S-adenosyl-L-homocysteine (MNXM1102167) + indolmycin (MNXM1107525) + H(+) (MNXM1) = N-demethylindolmycin (MNXM1105093) + S-adenosyl-L-methionine (MNXM1363767)
Mass and charge balanced.
Compounds:
- S-adenosyl-L-homocysteine (MNXM1102167; chebi:57856), C14H20N6O5S, charge 0, SMILES NC1=NC=NC2=C1N=CN2[C@@H]1O[C@H](CSCC[C@H]([NH3+])C(=O)[O-])[C@@H](O)[C@H]1O
- indolmycin (MNXM1107525; chebi:91179), C14H16N3O2, charge 1, SMILES CNC1=[NH+]C(=O)[C@H]([C@H](C)C2=CNC3=CC=CC=C32)O1
- H(+) (MNXM1; mnx:PROTON), H, charge 1, SMILES [H+]
- N-demethylindolmycin (MNXM1105093; chebi:91178), C13H14N3O2, charge 1, SMILES C[C@H](C1=CNC2=CC=CC=C21)[C@@H]1OC(N)=[NH+]C1=O
- S-adenosyl-L-methionine (MNXM1363767; chebi:59789), C15H23N6O5S, charge 1, SMILES C[S+](CC[C@H]([NH3+])C(=O)[O-])C[C@H]1O[C@@H](N2C=NC3=C2N=CN=C3N)[C@H](O)[C@@H]1O
EC numbers: 2.1.1.328 (N-demethylindolmycin N-methyltransferase)

The same reaction in each source database:
- KEGG R11534 (S-adenosyl-L-methionine:N-demethylindolmycin N-methyltransferase): S-Adenosyl-L-methionine + N-Demethylindolmycin <=> S-Adenosyl-L-homocysteine + Indolmycin
- Rhea 24726: N-demethylindolmycin + S-adenosyl-L-methionine = indolmycin + S-adenosyl-L-homocysteine + H(+)
- ModelSEED rxn46422: S-Adenosyl-L-methionine + N-demethylindolmycin = S-Adenosyl-homocysteine + H+ + PA155A
